EC 1.14.19.28: sn-1 stearoyl-lipid 9-desaturase (BRENDA)
Synonyms: acyl-lipid DELTA9-desaturase, ADS1, ADS2, DELTA9 acyl-lipid desaturase, DELTA9 desaturase, DELTA9-desaturase, desC
MetaCyc pathways: oleate biosynthesis III (cyanobacteria)

Protein:
- Synechocystis sp., Synechococcus sp., Arabidopsis thaliana, Thermostichus vulcanus [Higashi 1993, Sakamoto 1997, Fukuchi-Mizutani 1998, Popov 2005, Popov 2006, Popov 2007]
- A0A0S1Z203; Pseudomonas sp., Pseudomonas sp. A3(2015c) [Garba 2016b]
- A0A165DNG6; Pseudomonas sp., Pseudomonas sp. A8(2016b) [Garba 2016a]
- A0A1E5QD81; Desertifilum sp. IPPAS B-1220 [Sinetova 2017]
- desC (Q79F68); Synechocystis sp. [Sakamoto 1994]
- desC (Q79F73); Trichormus variabilis [Sakamoto 1994]
- desC (Q9ZAP7); Thermostichus vulcanus [Kiseleva 2000, Gerasymenko 2015]
- G8FL60; Trypanosoma cruzi, Trypanosoma cruzi Tulahuen [Woelke 2017]
- O33722; Arthrospira platensis, Arthrospira platensis C1 [Meesapyodsuk 2001]

Natural substrates and products:
- 1-palmitoyl-2-acyl-[glycerolipid] + reduced ferredoxin [iron-sulfur] cluster + O2 + H+ -> 1-palmitoleoyl-2-acyl-[glycerolipid] + oxidized ferredoxin [iron-sulfur] cluster + H2O; Pseudomonas sp., Pseudomonas sp. A3(2015c) [Garba 2016b]
- 1-stearoyl-2-acyl-[glycerolipid] + reduced ferredoxin [iron-sulfur] cluster + O2 + H+ -> 1-oleoyl-2-acyl-[glycerolipid] + oxidized ferredoxin [iron-sulfur] cluster + H2O; Synechococcus sp., Thermostichus vulcanus, Arabidopsis thaliana, Trypanosoma cruzi, Trypanosoma cruzi Tulahuen, Pseudomonas sp., Pseudomonas sp. A8(2016b), Pseudomonas sp. A3(2015c) [Sakamoto 1997, Kiseleva 2000, Fukuchi-Mizutani 1998, Popov 2005, Woelke 2017, Garba 2016a, Garba 2016b]
- a 1-stearoyl-2-acyl-[glycerolipid] + 2 reduced ferredoxin [iron-sulfur] cluster + O2 + 2 H+ -> a 1-oleoyl-2-acyl-[glycerolipid] + 2 oxidized ferredoxin [iron-sulfur] cluster + 2 H2O; Trichormus variabilis, Synechocystis sp. [Sakamoto 1994]

Substrates and products:
- a 1-stearoyl-2-acyl-[glycerolipid] + 2 reduced ferredoxin [iron-sulfur] cluster + O2 + 2 H+ -> a 1-oleoyl-2-acyl-[glycerolipid] + 2 oxidized ferredoxin [iron-sulfur] cluster + 2 H2O; Synechocystis sp. [Higashi 1993]
- a 1-stearoyl-2-acyl-[glycerolipid] + 2 reduced ferredoxin [iron-sulfur] cluster + O2 + 2 H+ -> a 1-oleoyl-2-acyl-[glycerolipid] + 2 oxidized ferredoxin [iron-sulfur] cluster + 2 H2O (the enzyme does not desaturate palmitic acid, palmitoleic acid, and cis-vaccenic acid); Trichormus variabilis, Synechocystis sp. [Sakamoto 1994]

Cofactors:
- Ferredoxin; Trypanosoma cruzi, Pseudomonas sp. [Woelke 2017, Garba 2016a, Garba 2016b]

Inhibitors (-):
- ketoconazole; Trypanosoma cruzi [Woelke 2017]

Function:
- metabolism (desaturases, key enzymes in the metabolism of fatty acids, regulate the physical and biochemical properties of membranes. They adjust the composition of saturated and unsaturated fatty acids in response to changes in the environmental. This DELTA9-desaturation reaction normally requires molecular oxygen and reducing equivalents derived from NAD(P)H through an electron system consisting of either NADPH, cytochrome b5 and cytochrome b5-reductase in animals and fungi or ferredoxin-NADP+ oxidoreductase and ferredoxin in bacteria and plants); Trypanosoma cruzi [Woelke 2017]
- metabolism (the enzyme is involved in fatty acid desaturation in metabolism, overview); Desertifilum sp. IPPAS B-1220 [Sinetova 2017]
- physiological function (at optimum growth temperature, a decreased number of grana and thylakoids and an increased number of plastoglobules and their larger area are observed in desC-transgenic plants when compared to control plants. Transgenic plants respond to cold by reducing the chloroplast, granal and plastoglobule areas); Thermostichus vulcanus [Popov 2007]
- physiological function (the D9-fatty acid desaturase initiates the synthesis of polyunsaturated fatty acids by introducing the first double bond at the C9 position of saturated fatty acid chains. These substrates can further be elongated by other classes of desaturase enzymes); Pseudomonas sp. [Garba 2016a]
- physiological function (the activity of antioxidant enzymes in the desC-transgenic plants depends on the operation of the introduced desC gene for acyl-lipid DELTA9-desaturase. Its activity results in an increase in the relative content of polyunsaturated fatty acids in the membrane lipids ensuring the liquid state of membranes during chilling. DesC-transgenic plants maintain a higher activity of antioxidant enzymes during 2 h incubation at 2°C. As a result, these plants resist more efficiently the accumulation of reactive oxygen species and reduce the rate of the lipid peroxidation); Thermostichus vulcanus [Popov 2006]
- physiological function (the enzyme plays a critical role in the metabolism of the parasite); Trypanosoma cruzi [Woelke 2017]
- physiological function (the expression of acyl-lipid DELTA9-desaturase in tobacco plants results in the lower number of grana and thylakoids in a chloroplast in parallel with an increased number of plastoglobules and their larger area); Thermostichus vulcanus [Popov 2007]

Expression:
- down-regulated (cold temperature (48 h at 10°C) downregulates expression of isoform ADS1); Arabidopsis thaliana [Fukuchi-Mizutani 1998]
- up-regulated (a low level of the desC mRNA is detected in cells grown at 55°C. An about 10fold increase is observed in the levels of the transcript and the protein during the shift in temperature from 55 to 45°C. At 35°C the amount of the desC mRNA and of the enzyme accumulated in the cells, is 3 to 4times smaller than at 45°C); Thermostichus vulcanus [Kiseleva 2000]
- up-regulated (cold temperature (48 h at 10°C) upregulates expression of isoform ADS2); Arabidopsis thaliana [Fukuchi-Mizutani 1998]
- up-regulated (the mRNA level of the desC gebe increases within 15 min after a temperature shift up to 38°C); Synechococcus sp. [Sakamoto 1997]

Localisation:
- sequence analysis reveals a potential N-terminal signal peptide; Pseudomonas sp. [Garba 2016b]
- membrane; Pseudomonas sp. [Garba 2016a]
- membrane (according to transmembrane helices prediction, the protein has two hydrophobic domains located between amino acids 10-32 and 135-157 and thought to be long enough to span the membrane bilayer two times with the two protein termini facing the cytosol); Pseudomonas sp. [Garba 2016b]
- membrane (membrane-bound); Trypanosoma cruzi, Thermostichus vulcanus [Woelke 2017, Gerasymenko 2015]

Source tissue:
- epimastigote; Trypanosoma cruzi [Woelke 2017]
- flower; Arabidopsis thaliana [Fukuchi-Mizutani 1998]
- leaf; Arabidopsis thaliana [Fukuchi-Mizutani 1998]
- meristem; Arabidopsis thaliana [Fukuchi-Mizutani 1998]
- root; Arabidopsis thaliana [Fukuchi-Mizutani 1998]
- seedpod; Arabidopsis thaliana [Fukuchi-Mizutani 1998]

Variants:
- establishment of transgenic lines of Nicotiana tabacum expressing hybrid genes of Synechocystis sp. PCC 6803 DELTA12 (desA) acyl-lipid desaturase and Synechococcus vulcanus DELTA9 (desC) acyl-lipid desaturase with or without sequence coding for transit peptide of Rubisco small subunit of Arabidopsis thaliana under control of a constitutive promoter. Reliable increase of linoleic acid portion (C18:2, DELTA9,12) accompanied with decrease of alpha-linolenic acid (C18:3, DELTA9,12,15) relative amount is detected for plants expressing hybrid desA::licBM3 gene. No reliable changes are detected in fatty acid profiles and unsaturation index of plants transformed with DELTA9 desaturase gene desC::licBM3 lacking signals of intracellular targeting while expression of this gene with Arabidopsis thaliana Rubisco small subunit transit peptide sequence caused growth of C18:3 alpha-linolenic acid part simultaneously with reduction of C18:2 linoleic acid part, as well as increase of unsaturation index. No changes in relative amount of DELTA9monounsaturated fatty acids were observed in any of studied lines. All plants expressing desaturase genes exhibited enhanced levels of superoxide dismutase (SOD) activity after cold treatment in contrast to control lines with suppressed SOD activity after cold treatment; Thermostichus vulcanus [Gerasymenko 2015]

Subunits:
- x * 32000, SDS-PAGE; Thermostichus vulcanus [Kiseleva 2000]
- x * 36100, isoform ADS1, calculated from amino acid sequence; Arabidopsis thaliana [Fukuchi-Mizutani 1998]
- x * 36400, isoform ADS1, calculated from amino acid sequence; Arabidopsis thaliana [Fukuchi-Mizutani 1998]
- x * 45000, about, sequence calculation; Pseudomonas sp. [Garba 2016a, Garba 2016b]
- x * 50000, about, recombinant enzyme, SDS-PAGE; Trypanosoma cruzi [Woelke 2017]

Molecular weight:
- 32000 Da (x * 32000, SDS-PAGE); Thermostichus vulcanus [Kiseleva 2000]
- 36100 Da (x * 36100, isoform ADS1, calculated from amino acid sequence); Arabidopsis thaliana [Fukuchi-Mizutani 1998]
- 36400 Da (x * 36400, isoform ADS1, calculated from amino acid sequence); Arabidopsis thaliana [Fukuchi-Mizutani 1998]

Temperature optimum:
- 37 °C (in vivo assay at); Trypanosoma cruzi [Woelke 2017]

pI:
- 9 (about, isoelectric focusing); Trypanosoma cruzi [Woelke 2017]
- 9.48 (sequence calculation); Pseudomonas sp. [Garba 2016b]
- 9.6 (isoform ADS2, calculated from amino acid sequence); Arabidopsis thaliana [Fukuchi-Mizutani 1998]
- 9.7 (isoform ADS1, calculated from amino acid sequence); Arabidopsis thaliana [Fukuchi-Mizutani 1998]

Cloning:
- DNA and amino acid sequence determination and analysis, functional overexpression of His6-tagged enzyme in Escherichia coli strain BL21 codon Plus, subcloning in Escherichia coli strain XL 10 GOLD, TcDELTA9DES-expressing Escherichia coli cells exhibit high desaturase activity associated with increased levels of monounsaturated fatty acids. The fatty acid composition of Escherichia coli shows that the recombinant desaturase can use 16:0 as substrate; Trypanosoma cruzi [Woelke 2017]
- expressed in Escherichia coli; Thermostichus vulcanus [Kiseleva 2000]
- expressed in Nicotiana tabacum; Thermostichus vulcanus [Popov 2005, Popov 2006]
- expressed in Nicotiana tabacum leaves; Thermostichus vulcanus [Popov 2007]
- expressed in Saccharomyces cerevisiae strain AMY2alpha; Arthrospira platensis [Meesapyodsuk 2001]
- expression in Escherichia coli; Trichormus variabilis, Synechocystis sp. [Sakamoto 1994]
- gene desC1, DNA and amino acid sequence determination, phylogenetic analysis; Desertifilum sp. IPPAS B-1220 [Sinetova 2017]
- gene PA3FAD9, DNA and amino acid sequence determination and analysis, sequence comparisons and phylogenetic analysis, functional recombinant expression in Escherichia coli, GCMS analysis reveals that palmitoleic (C16:1DELTA9) and oleic acids (C18:1DELTA9) are the only unsaturated fatty acids identified in addition to the endogenous fatty acids, expression at 15°C; Pseudomonas sp. [Garba 2016b]
- gene PA8FAD9, DNA and amino acid sequence determination and analysis, sequence comparisons and phylogenetic analysis, recombinant expression in Escherichia coli strain Transetta (DE3), ability of the enzyme to convert exogenous stearic acid to oleic acid incorporated into the recombinant Escherichia coli membrane phospholipids. GCMS analysis confirms significant changes in the pattern of palmitoleic and palmitic acid production in Escherichia coli cells expressing PA8FAD9 gene. At 20°C, the amount of palmitoleic increased from 10.5 to 21% suggesting that PA8FAD9 gene from Pseudomonas sp. A8 codes for an active DELTA9-fatty acid desaturase-like protein; Pseudomonas sp. [Garba 2016a]
- recombinant expression of hybrid gene of Synechococcus vulcanus DELTA9 (desC) acyl-lipid desaturase in Nicotiana tabacum cv. Wisconsin, as chimeric enzyme DesC-LicBM3 with reporter thermostable lichenase of Clostridium thermocellum, expression with or without the sequence coding for transit peptide of Rubisco small subunit of Arabidopsis thaliana under control of the 35S CaMV constitutive promoter using the Agrobacterium tumefaciens strain GV3101-mediated transformation method, measurement of recombinant lichenase activity. Plants expressing RTP::desC::licBM3 gene coding for DELTA9 desaturase with the transit pepride for transport into chloroplasts exhibit a significant increase of alpha-linolenic acid (DELTA9,12,15-18:3) portion accompanied by decrease of DELTA9,12-18:2 level while the part of the third major fatty acid, palmitic acid, remains unchanged; Thermostichus vulcanus [Gerasymenko 2015]

Purification:
- native enzyme from epimastigotes partially by ultracentrifugation, recombinant His6-tagged enzyme from Escherichia coli strain BL21 codon Plus cell-free extract by nickel affinity chromatography; Trypanosoma cruzi [Woelke 2017]

Names used:
- cf. EC 1.14.19.27; Pseudomonas sp. [Garba 2016b]
- 9des; Trypanosoma cruzi [Woelke 2017]
- acyl-lipid DELTA9-desaturase; Thermostichus vulcanus [Popov 2005, Popov 2006, Popov 2007]
- ADS1 (isoform); Arabidopsis thaliana [Fukuchi-Mizutani 1998]
- ADS2 (isoform); Arabidopsis thaliana [Fukuchi-Mizutani 1998]
- BH720_24295; Desertifilum sp. IPPAS B-1220 [Sinetova 2017]
- DELTA9 acyl-lipid desaturase; Thermostichus vulcanus, Arabidopsis thaliana [Kiseleva 2000, Fukuchi-Mizutani 1998]
- DELTA9 acyllipid desaturase; Thermostichus vulcanus [Gerasymenko 2015]
- DELTA9 desaturase; Arthrospira platensis, Synechococcus sp., Trypanosoma cruzi [Meesapyodsuk 2001, Sakamoto 1997, Woelke 2017]
- DELTA9-desaturase; Thermostichus vulcanus, Desertifilum sp. IPPAS B-1220 [Popov 2005, Sinetova 2017]
- DELTA9-fatty acid desaturase; Pseudomonas sp. [Garba 2016a, Garba 2016b]
- DELTA9-fatty acid desaturase-like protein; Pseudomonas sp. [Garba 2016a, Garba 2016b]
- desC; Trichormus variabilis, Synechocystis sp., Arthrospira platensis, Synechococcus sp., Thermostichus vulcanus [Sakamoto 1994, Meesapyodsuk 2001, Sakamoto 1997, Kiseleva 2000, Popov 2006, Popov 2007, Gerasymenko 2015]
- desC acyllipid desaturase; Thermostichus vulcanus [Gerasymenko 2015]
- desC1; Desertifilum sp. IPPAS B-1220 [Sinetova 2017]
- DesC1 DELTA9, sn-1; Desertifilum sp. IPPAS B-1220 [Sinetova 2017]
- FAD9; Pseudomonas sp. [Garba 2016a]
- PA3FAD9; Pseudomonas sp. [Garba 2016b]
- PA8FAD9; Pseudomonas sp. [Garba 2016a]
- TcDELTA9DES; Trypanosoma cruzi [Woelke 2017]

References:
[Sakamoto 1994] Sakamoto, T.; Wada, H.; Nishida, I.; Ohmori, M.; Murata, N. DELTA9 Acyl-lipid desaturases of cyanobacteria. Molecular cloning and substrate specificities in terms of fatty acids, sn-positions, and polar head groups (1994), J. Biol. Chem., 269, 25576-25580.
[Higashi 1993] Higashi, S.; Murata, N. An in vivo study of substrate specificities of acyl-lipid desaturases and acyltransferases in lipid synthesis in Synechocystis PCC6803 (1993), Plant Physiol., 102, 1275-1278.
[Meesapyodsuk 2001] Meesapyodsuk, D.; Reed, D.W.; Cheevadhanarak, S.; Deshnium, P.; Covello, P.S. Probing the mechanism of a cyanobacterial Delta9 fatty acid desaturase from Spirulina platensis C1 (Arthrospira sp. PCC 9438) (2001), Comp. Biochem. Physiol. B, 129, 831-835.
[Sakamoto 1997] Sakamoto, T.; Higashi, S.; Wada, H.; Murata, N.; Bryant, D.A. Low-temperature-induced desaturation of fatty acids and expression of desaturase genes in the cyanobacterium Synechococcus sp. PCC 7002 (1997), FEMS Microbiol. Lett., 152, 313-320.
[Kiseleva 2000] Kiseleva, L.L.; Serebriiskaya, T.S.; Horvath, I.; Vigh, L.; Lyukevich, A.A.; Los, D.A. Expression of the gene for the DELTA9 acyl-lipid desaturase in the thermophilic cyanobacterium (2000), J. Mol. Microbiol. Biotechnol., 2, 331-338.
[Fukuchi-Mizutani 1998] Fukuchi-Mizutani, M.; Tasaka, Y.; Tanaka, Y.; Ashikari, T.; Kusumi, T.; Murata, N. Characterization of DELTA9 acyl-lipid desaturase homologues from Arabidopsis thaliana (1998), Plant Cell Physiol., 39, 247-253.
[Popov 2005] Popov, V.; Orlova, I.; Kipaikina, N.; Serebriiskaya, T.; Merkulova, N.; Nosov, A.; Trunova, T.; Tsydendambaev, V.; Los, D. The effect of tobacco plant transformation with a gene for acyl-lipid DELTA9-desaturase from Synechococcus vulcanus on plant chilling tolerance (2005), Russ. J. Plant Physiol., 52, 664-667.
[Popov 2006] Popov, V.; Kipaikina, N.; Astakhova, N.; Trunova, T. Specific features of oxidative stress in the chilled tobacco plants following transformation with the desC gene for acyl-lipid DELTA9-desaturase from Synechococcus vulcanus (2006), Russ. J. Plant Physiol., 53, 469-473.
[Popov 2007] Popov, V.; Kipaikina, N.; Astakhova, N.; Trunova, T. Chloroplast ultrastructure in leaves of tobacco plants with the introduced gene for the acyl-lipid DELTA9-desaturase from Synechococcus vulcanus at normal and low temperature (2007), Russ. J. Plant Physiol., 54, 278-281.
[Sinetova 2017] Sinetova, M.A.; Bolatkhan, K.; Sidorov, R.A.; Mironov, K.S.; Skrypnik, A.N.; Kupriyanova, E.V.; Zayadan, B.K.; Shumskaya, M.; Los, D.A. Polyphasic characterization of the thermotolerant cyanobacterium Desertifilum sp. strain IPPAS B-1220 (2017), FEMS Microbiol. Lett., 364, doi: 10.1093/femsle/fnx027 .
[Woelke 2017] Woelke, M.R.; Paulucci, N.S.; Selva, A.; Garban, H.; de Lema, M.G. DELTA9 desaturase from Trypanosoma cruzi key enzyme in the parasite metabolism. Cloning and overexpression (2017), Microbiol. Res., 194, 29-37 .
[Garba 2016a] Garba, L.; Ali, M.S.; Oslan, S.N.; Rahman, R.N. Heterologous expression of PA8FAD9 and functional characterization of a DELTA9-fatty acid desaturase from a cold-tolerant Pseudomonas sp. A8 (2016), Mol. Biotechnol., 58, 718-728 .
[Garba 2016b] Garba, L.; Mohamad Ali, M.S.; Oslan, S.N.; Rahman, R.N. Molecular cloning and functional expression of a DELTA9-fatty acid desaturase from an antarctic Pseudomonas sp. A3 (2016), PLoS ONE, 11, e0160681 .
[Gerasymenko 2015] Gerasymenko, I.; Sakhno, L.; Kyrpa, T.; Ostapchuk, A.; Hadjiev, T.; Goldenkova-Pavlova, I.; Sheludko, Y. Characterization of Nicotiana tabacum plants expressing hybrid genes of cyanobacterial DELTA9 or DELTA12 acyl-lipid desaturases and thermostable lichenase (2015), Russ. J. Plant Physiol., 62, 283-291 .